APOBR (Homo sapiens): relations recorded in Comparative Toxicogenomics Database
This database curates links between chemicals and genes. Its gene-to-gene pairs are inferred by rule, often only because both genes are linked to the same chemical, so the cited papers may not show a direct effect.

APOBR is affected by 17beta-estradiol [PMID 31614463]; BKM120 [PMID 36139627]; CGP 52608 [PMID 28238834]; Licochalcone B [PMID 33647349]; N(alpha)-methyl-L-tryptophan [PMID 31054353]; all-trans-retinoic acid [PMID 33167477]; bortezomib [PMID 20977926]; ozone [PMID 35430440]; silicon dioxide [PMID 25895662]; sotorasib [PMID 36139627]; trametinib [PMID 36139627]; valproic acid [PMID 29154799].
APOBR is in a complex with RORA.